Compound: 11beta,13-Dihydroxy-3-oxo-13,17-secoandrosta-1,4-dien-17-oic acid, delta-lactone
KEGG compound C15456

[Properties]
  Formula: C19H24O4
  Exact mass: 316.1675
  Mol weight: 316.3915

[Cross-references]
  PubChem: 17396453
  ChEBI: 79953
  NIKKAJI: J2.794.487F
